Reaction: beta-D-glucose (MNXM1364060) + 2-nitrophenol (MNXM3468) = o-Nitrophenyl-beta-D-glucopyranoside (MNXM168735) + H2O (WATER)
Not balanced or not checked.
Compounds:
- beta-D-glucose (MNXM1364060; chebi:15903), C6H12O6, charge 0, SMILES OC[C@H]1O[C@@H](O)[C@H](O)[C@@H](O)[C@@H]1O
- 2-nitrophenol (MNXM3468; chebi:57703), C6H4NO3, charge -1, SMILES O=[N+]([O-])C1=C([O-])C=CC=C1
- o-Nitrophenyl-beta-D-glucopyranoside (MNXM168735; sabiorkM:23370)
- H2O (WATER; mnx:WATER), H2O, charge 0, SMILES [H]O[H]

The same reaction in each source database:
- SABIO-RK: H2O + o-Nitrophenyl-beta-D-glucopyranoside = beta-D-Glucose + o-Nitrophenol

Names: beta-glucosidase; beta-galactosidase
EC numbers: 3.2.1.21 (beta-glucosidase); 3.2.1.23 (beta-galactosidase)
Source identifiers: SABIO-RK 9546
MetaNetX MNXR133787
